# Miraxanthin-III
KEGG compound C08556

Properties
- Formula: C17H18N2O5
- Exact mass: 330.1216
- Mol weight: 330.33

Classification
- Phytochemical compounds > Amino acid related compounds > Betalains > Betaxanthins

Cross-references
- CAS: 5589-85-5
- PubChem: 10749
- ChEBI: 229903 6947
- KNApSAcK: C00001597
- NIKKAJI: J412.459F
